A KEGG ortholog group

## Functional classification
* KEGG Orthology (KO) > Brite Hierarchies > Viral protein families > Viral proteins
* Enzymes > 3. Hydrolases > 3.1  Acting on ester bonds > 3.1.3  Phosphoric-monoester hydrolases > 3.1.3.89  5'-deoxynucleotidase
* Viral proteins > dsDNA viruses (phages) > Escherichia phage

The ortholog described above: Demerecviridae 5'-deoxynucleotidase
KEGG ortholog K21510
Symbol: dmp
EC: 3.1.3.89

## References
* Mozer TJ and Warner HR. Properties of deoxynucleoside 5'-monophosphatase induced by bacteriophage T5 after infection of Escherichia coli. J Virol 24:635-41 (1977) PMID:21305
* Mozer TJ et al. Isolation and characterization of a bacteriophage T5 mutant deficient in deoxynucleoside 5'-monophosphatase activity. J Virol 24:642-50 (1977) PMID:335083
